lucidin
organism not stated, Comparative Toxicogenomics Database, MeSH C039315

Effects on cell and tissue processes:
- lucidin analog results in decreased alpha-glucosidase activity (PMID 31071387)
